Automatic matches of the figure's words to Homo sapiens gene names (unchecked): PRKACG, PRKACB, PRKAR2A, MEF2A, PRKAR2B, PRKAR1B, PRKAR1A, PRKACA, HDAC5

Caption: The proposed signaling pathway mediated by Gα13 in MEF2-dependent gene transcription. Activation of Gα13 results in the activation of PKA, which in turn activates CaMKIV. This results in the inhibition of HDCA5 followed by the derepression of MEF2-dependent gene transcription. This event contributes to the Gα13-dependent angiogenic response
Paper: Gα13 regulates MEF2-dependent gene transcription in endothelial cells: role in angiogenesis. Guoquan Liu, et al. Angiogenesis. ;12(1):1-15. PMC2855211, Fig. 8
Pathway figure: The proposed signaling pathway mediated by GA13 in MEF2-dependent gene transcription
